Curated chemical-gene interactions, Comparative Toxicogenomics Database
Organism: Salmo salar

The compound results in increased expression of mRNA:
- ABCB4, ENO1A, HAVCR2 (PMID 35429611)

The compound results in decreased expression of mRNA:
- CLUS, ESR1 (PMID 35429611)

Effects on cell and tissue processes:
- the compound results in decreased cholesterol homeostasis, in Kidney, Epithelial Cells (PMID 35429611)
- [the compound results in decreased cholesterol homeostasis] which results in increased abundance of Cholesterol, in Kidney, Epithelial Cells (PMID 35429611)
- the compound results in decreased regulation of cellular metabolic process, in Hepatocytes (PMID 35429611)
- [the compound results in decreased regulation of cellular metabolic process] which results in decreased abundance of 5-imidazolepropionic acid, in Hepatocytes (PMID 35429611)
- [the compound results in decreased regulation of cellular metabolic process] which results in decreased abundance of alpha-glycerophosphoric acid, in Hepatocytes (PMID 35429611)
- [the compound results in decreased regulation of cellular metabolic process] which results in decreased abundance of Formiminoglutamic Acid, in Hepatocytes (PMID 35429611)
- [the compound results in decreased regulation of cellular metabolic process] which results in decreased abundance of glycerylphosphoinositol, in Hepatocytes (PMID 35429611)
- [the compound results in decreased regulation of cellular metabolic process] which results in decreased abundance of hydantoin-5-propionic acid, in Hepatocytes (PMID 35429611)
- [the compound results in decreased regulation of cellular metabolic process] which results in decreased abundance of maltotriose, in Hepatocytes (PMID 35429611)
- [the compound results in decreased regulation of cellular metabolic process] which results in decreased abundance of N-acetylaspartate, in Hepatocytes (PMID 35429611)
- [the compound results in decreased regulation of cellular metabolic process] which results in decreased abundance of Pantetheine, in Hepatocytes (PMID 35429611)
- [the compound results in decreased regulation of cellular metabolic process] which results in increased abundance of 6,9,12,15,18-heneicosapentaenoic acid, in Hepatocytes (PMID 35429611)
- [the compound results in decreased regulation of cellular metabolic process] which results in increased abundance of alpha-Linolenic Acid, in Hepatocytes (PMID 35429611)
- [the compound results in decreased regulation of cellular metabolic process] which results in increased abundance of Arachidonic Acid, in Hepatocytes (PMID 35429611)
- [the compound results in decreased regulation of cellular metabolic process] which results in increased abundance of Cholesterol, in Kidney, Epithelial Cells (PMID 35429611)
- [the compound results in decreased regulation of cellular metabolic process] which results in increased abundance of Docosahexaenoic Acids, in Hepatocytes (PMID 35429611)
- [the compound results in decreased regulation of cellular metabolic process] which results in increased abundance of docosapentaenoic acid, in Hepatocytes (PMID 35429611)
- [the compound results in decreased regulation of cellular metabolic process] which results in increased abundance of Folic Acid, in Hepatocytes (PMID 35429611)
- [the compound results in decreased regulation of cellular metabolic process] which results in increased abundance of Histidine, in Kidney, Epithelial Cells (PMID 35429611)
- [the compound results in decreased regulation of cellular metabolic process] which results in increased abundance of Linoleic Acid, in Hepatocytes (PMID 35429611)
- [the compound results in decreased regulation of cellular metabolic process] which results in increased abundance of oleoylethanolamide, in Hepatocytes (PMID 35429611)
- [the compound results in decreased regulation of cellular metabolic process] which results in increased abundance of palmidrol, in Hepatocytes (PMID 35429611)
- [the compound results in decreased regulation of cellular metabolic process] which results in increased abundance of palmitoleic acid, in Hepatocytes (PMID 35429611)
- [the compound results in decreased regulation of cellular metabolic process] which results in increased abundance of pentadecanoic acid, in Hepatocytes (PMID 35429611)
- [the compound results in decreased regulation of cellular metabolic process] which results in increased abundance of propionylcarnitine, in Kidney, Epithelial Cells (PMID 35429611)
- [the compound results in decreased regulation of cellular metabolic process] which results in increased abundance of Spermidine, in Kidney, Epithelial Cells (PMID 35429611)
- [the compound results in decreased regulation of cellular metabolic process] which results in increased abundance of stearidonic acid, in Hepatocytes (PMID 35429611)
- [the compound results in decreased regulation of cellular metabolic process] which results in increased abundance of Thiamine, in Hepatocytes (PMID 35429611)
- [the compound results in decreased regulation of cellular metabolic process] which results in increased abundance of Urea, in Kidney, Epithelial Cells (PMID 35429611)

Compound: Glyphosate (MeSH D000097797)
